Organism: Homo sapiens

Receptors in cell-cell communication lists:
1. MCHR1 (Melanin-concentrating hormone receptor 1): listed by Baccin 2019 (via LIANA), CellChatDB (via LIANA), CellChatDB v2, CellPhoneDB (via LIANA), CellPhoneDB v5, CellTalkDB, Cellinker (via LIANA), ConnectomeDB2025, EMBRACE (via LIANA), Guide to Pharmacology (via LIANA), HPMR (via LIANA), LIANA consensus, LRdb, NicheNet v1, NicheNet v2, OmniPath ligrecextra, Pavlicev 2017, Qiao 2014, Ramilowski 2015, connectomeDB2020, iTALK; [this ligand] signalling; secreted signaling; KEGG: hsa04080; Signaling by Pro-MHC; ligand-receptor; secreted ligand; literature supported; stimulation; PMID 10421368, 10421367, 11375253, 11478907, 11839762
2. MCHR2 (Melanin-concentrating hormone receptor 2): listed by CellPhoneDB (via LIANA), CellPhoneDB v5, CellTalkDB, Cellinker (via LIANA), ConnectomeDB2025, Guide to Pharmacology (via LIANA), HPMR (via LIANA), LIANA consensus, LRdb, NicheNet v1, NicheNet v2, OmniPath ligrecextra, Pavlicev 2017, Qiao 2014, Ramilowski 2015, connectomeDB2020, iTALK; Signaling by Pro-MHC; ligand-receptor; secreted ligand; literature supported; stimulation; PMID 11416225, 10471841, 11404457, 11274220, 11478907, 11839762
3. ADRA2A (Alpha-2A adrenergic receptor): listed by CellTalkDB, LIANA consensus, LRdb, NicheNet v1, OmniPath ligrecextra; predicted; PMID 32196115
4. GRM7 (Metabotropic glutamate receptor 7): listed by CellTalkDB, LIANA consensus, LRdb, NicheNet v1, OmniPath ligrecextra; predicted; PMID 32196115
5. MERTK (Tyrosine-protein kinase Mer): listed by CellChatDB (via LIANA), CellChatDB v2, Cellinker (via LIANA), LIANA consensus, NicheNet v2; [this ligand] signalling; secreted signaling; PMID 30501104
6. MTNR1A (Melatonin receptor type 1A): listed by CellTalkDB, LIANA consensus, LRdb, NicheNet v1, OmniPath ligrecextra; predicted; PMID 32196115
7. ACKR3 (Atypical chemokine receptor 3): listed by NicheNet v1; predicted
8. ADORA1 (Adenosine receptor A1): listed by NicheNet v1; predicted
9. ADORA3 (Adenosine receptor A3): listed by NicheNet v1; predicted
10. ADRA1A (Alpha-1A adrenergic receptor): listed by NicheNet v1; predicted
11. ADRA1B (Alpha-1B adrenergic receptor): listed by NicheNet v1; predicted
12. ADRA1D (Alpha-1D adrenergic receptor): listed by NicheNet v1; predicted
13. ADRA2B (Alpha-2B adrenergic receptor): listed by NicheNet v1; predicted
14. ADRA2C (Alpha-2C adrenergic receptor): listed by NicheNet v1; predicted
15. AGTR1 (Type-1 angiotensin II receptor): listed by NicheNet v1; predicted
16. AGTR2 (Type-2 angiotensin II receptor): listed by NicheNet v1; predicted
17. APLNR (Apelin receptor): listed by NicheNet v1; predicted
18. AVPR1A (Vasopressin V1a receptor): listed by NicheNet v1; predicted
19. AVPR1B (Vasopressin V1b receptor): listed by NicheNet v1; predicted
20. BDKRB1 (B1 bradykinin receptor): listed by NicheNet v1; predicted
21. BDKRB2 (B2 bradykinin receptor): listed by NicheNet v1; predicted
22. C3AR1 (C3a anaphylatoxin chemotactic receptor): listed by NicheNet v1; predicted
23. C5AR1 (C5a anaphylatoxin chemotactic receptor 1): listed by NicheNet v1; predicted
24. CASR (Extracellular calcium-sensing receptor): listed by NicheNet v1; predicted
25. CCKAR (Cholecystokinin receptor type A): listed by NicheNet v1; predicted
26. CCKBR (Gastrin/cholecystokinin type B receptor): listed by NicheNet v1; predicted
27. CCR1 (C-C chemokine receptor type 1): listed by NicheNet v1; predicted
28. CCR10 (C-C chemokine receptor type 10): listed by NicheNet v1; predicted
29. CCR2 (C-C chemokine receptor type 2): listed by NicheNet v1; predicted
30. CCR3 (C-C chemokine receptor type 3): listed by NicheNet v1; predicted
31. CCR4 (C-C chemokine receptor type 4): listed by NicheNet v1; predicted
32. CCR5 (C-C chemokine receptor type 5): listed by NicheNet v1; predicted
33. CCR6 (C-C chemokine receptor type 6): listed by NicheNet v1; predicted
34. CCR7 (C-C chemokine receptor type 7): listed by NicheNet v1; predicted
35. CCR8 (C-C chemokine receptor type 8): listed by NicheNet v1; predicted
36. CCR9 (C-C chemokine receptor type 9): listed by NicheNet v1; predicted
37. CHRM1 (Muscarinic acetylcholine receptor M1): listed by NicheNet v1; predicted
38. CHRM2 (Muscarinic acetylcholine receptor M2): listed by NicheNet v1; predicted
39. CHRM3 (Muscarinic acetylcholine receptor M3): listed by NicheNet v1; predicted
40. CHRM4 (Muscarinic acetylcholine receptor M4): listed by NicheNet v1; predicted
41. CHRM5 (Muscarinic acetylcholine receptor M5): listed by NicheNet v1; predicted
42. CNR1 (Cannabinoid receptor 1): listed by NicheNet v1; predicted
43. CNR2 (Cannabinoid receptor 2): listed by NicheNet v1; predicted
44. CXCR1 (C-X-C chemokine receptor type 1): listed by NicheNet v1; predicted
45. CXCR2 (C-X-C chemokine receptor type 2): listed by NicheNet v1; predicted
46. CXCR3 (C-X-C chemokine receptor type 3): listed by NicheNet v1; predicted
47. CXCR4 (C-X-C chemokine receptor type 4): listed by NicheNet v1; predicted
48. CXCR5 (C-X-C chemokine receptor type 5): listed by NicheNet v1; predicted
49. CXCR6 (C-X-C chemokine receptor type 6): listed by NicheNet v1; predicted
50. CYSLTR1 (Cysteinyl leukotriene receptor 1): listed by NicheNet v1; predicted
51. CYSLTR2 (Cysteinyl leukotriene receptor 2): listed by NicheNet v1; predicted
52. DRD2 (Dopamine receptor D2): listed by NicheNet v1; predicted
53. DRD3 (Dopamine receptor D3): listed by NicheNet v1; predicted
54. DRD4 (Dopamine receptor D4): listed by NicheNet v1; predicted
55. EDNRA (Endothelin-1 receptor): listed by NicheNet v1; predicted
56. EDNRB (Endothelin receptor type B): listed by NicheNet v1; predicted
57. F2R (Proteinase-activated receptor 1): listed by NicheNet v1; predicted
58. F2RL1 (Proteinase-activated receptor 2): listed by NicheNet v1; predicted
59. F2RL2 (Proteinase-activated receptor 3): listed by NicheNet v1; predicted
60. F2RL3 (Proteinase-activated receptor 4): listed by NicheNet v1; predicted
61. FFAR1 (Free fatty acid receptor 1): listed by NicheNet v1; predicted
62. FFAR2 (Free fatty acid receptor 2): listed by NicheNet v1; predicted
63. FFAR3 (Free fatty acid receptor 3): listed by NicheNet v1; predicted
64. FPR1 (N-formyl peptide receptor 1): listed by NicheNet v1; predicted
65. FPR2 (N-formyl peptide receptor 2): listed by NicheNet v1; predicted
66. GABBR1 (Gamma-aminobutyric acid type B receptor subunit 1): listed by NicheNet v1; predicted
67. GABBR2 (Gamma-aminobutyric acid type B receptor subunit 2): listed by NicheNet v1; predicted
68. GALR1 (Galanin receptor type 1): listed by NicheNet v1; predicted
69. GALR2 (Galanin receptor type 2): listed by NicheNet v1; predicted
70. GALR3 (Galanin receptor type 3): listed by NicheNet v1; predicted
71. GCGR (Glucagon receptor): listed by NicheNet v1; predicted
72. GHSR (Growth hormone secretagogue receptor type 1): listed by NicheNet v1; predicted
73. GNRHR (Gonadotropin-releasing hormone receptor): listed by NicheNet v1; predicted
74. GPER1 (G protein-coupled estrogen receptor 1): listed by NicheNet v1; predicted
75. GPR132 (Probable G protein-coupled receptor 132): listed by NicheNet v1; predicted
76. GPR17 (Uracil nucleotide/cysteinyl leukotriene receptor): listed by NicheNet v1; predicted
77. GPR18 (N-arachidonyl glycine receptor): listed by NicheNet v1; predicted
78. GPR4 (G protein-coupled receptor 4): listed by NicheNet v1; predicted
79. GPR55 (G protein-coupled receptor 55): listed by NicheNet v1; predicted
80. GPR65 (G protein-coupled receptor 65): listed by NicheNet v1; predicted
81. GPR68 (G protein-coupled receptor 68): listed by NicheNet v1; predicted
82. GPRC6A (G protein-coupled receptor family C group 6 member A): listed by NicheNet v1; predicted
83. GRM1 (Metabotropic glutamate receptor 1): listed by NicheNet v1; predicted
84. GRM2 (Metabotropic glutamate receptor 2): listed by NicheNet v1; predicted
85. GRM3 (Metabotropic glutamate receptor 3): listed by NicheNet v1; predicted
86. GRM4 (Metabotropic glutamate receptor 4): listed by NicheNet v1; predicted
87. GRM5 (Metabotropic glutamate receptor 5): listed by NicheNet v1; predicted
88. GRM6 (Metabotropic glutamate receptor 6): listed by NicheNet v1; predicted
89. GRM8 (Metabotropic glutamate receptor 8): listed by NicheNet v1; predicted
90. GRPR (Gastrin-releasing peptide receptor): listed by NicheNet v1; predicted
91. HCAR1 (Hydroxycarboxylic acid receptor 1): listed by NicheNet v1; predicted
92. HCAR2 (Hydroxycarboxylic acid receptor 2): listed by NicheNet v1; predicted
93. HCAR3 (Hydroxycarboxylic acid receptor 3): listed by NicheNet v1; predicted
94. HCRTR1 (Orexin/Hypocretin receptor type 1): listed by NicheNet v1; predicted
95. HCRTR2 (Orexin receptor type 2): listed by NicheNet v1; predicted
96. HRH1 (Histamine H1 receptor): listed by NicheNet v1; predicted
97. HRH3 (Histamine H3 receptor): listed by NicheNet v1; predicted
98. HRH4 (Histamine H4 receptor): listed by NicheNet v1; predicted
99. HTR1A (5-hydroxytryptamine receptor 1A): listed by NicheNet v1; predicted
100. HTR1B (5-hydroxytryptamine receptor 1B): listed by NicheNet v1; predicted
101. HTR1D (5-hydroxytryptamine receptor 1D): listed by NicheNet v1; predicted
102. HTR1F (5-hydroxytryptamine receptor 1F): listed by NicheNet v1; predicted
103. HTR2A (5-hydroxytryptamine receptor 2A): listed by NicheNet v1; predicted
104. HTR2B (5-hydroxytryptamine receptor 2B): listed by NicheNet v1; predicted
105. HTR2C (5-hydroxytryptamine receptor 2C): listed by NicheNet v1; predicted
106. HTR5A (5-hydroxytryptamine receptor 5A): listed by NicheNet v1; predicted
107. KISS1R (KiSS-1 receptor): listed by NicheNet v1; predicted
108. LPAR1 (Lysophosphatidic acid receptor 1): listed by NicheNet v1; predicted
109. LPAR2 (Lysophosphatidic acid receptor 2): listed by NicheNet v1; predicted
110. LPAR3 (Lysophosphatidic acid receptor 3): listed by NicheNet v1; predicted
111. LPAR4 (Lysophosphatidic acid receptor 4): listed by NicheNet v1; predicted
112. LPAR5 (Lysophosphatidic acid receptor 5): listed by NicheNet v1; predicted
113. LPAR6 (Lysophosphatidic acid receptor 6): listed by NicheNet v1; predicted
114. LTB4R (Leukotriene B4 receptor 1): listed by NicheNet v1; predicted
115. LTB4R2 (Leukotriene B4 receptor 2): listed by NicheNet v1; predicted
116. MTNR1B (Melatonin receptor type 1B): listed by NicheNet v1; predicted
117. NMBR (Neuromedin-B receptor): listed by NicheNet v1; predicted
118. NMUR1 (Neuromedin-U receptor 1): listed by NicheNet v1; predicted
119. NMUR2 (Neuromedin-U receptor 2): listed by NicheNet v1; predicted
120. NPBWR1 (Neuropeptides B/W receptor type 1): listed by NicheNet v1; predicted
121. NPFFR1 (Neuropeptide FF receptor 1): listed by NicheNet v1; predicted
122. NPFFR2 (Neuropeptide FF receptor 2): listed by NicheNet v1; predicted
123. NPSR1 (Neuropeptide S receptor): listed by NicheNet v1; predicted
124. NPY1R (Neuropeptide Y receptor type 1): listed by NicheNet v1; predicted
125. NPY2R (Neuropeptide Y receptor type 2): listed by NicheNet v1; predicted
126. NPY4R (Neuropeptide Y receptor type 4): listed by NicheNet v1; predicted
127. NPY5R (Neuropeptide Y receptor type 5): listed by NicheNet v1; predicted
128. NTSR1 (Neurotensin receptor type 1): listed by NicheNet v1; predicted
129. NTSR2 (Neurotensin receptor type 2): listed by NicheNet v1; predicted
130. OPN4 (Melanopsin): listed by NicheNet v1; predicted
131. OPRD1 (Delta-type opioid receptor): listed by NicheNet v1; predicted
132. OPRK1 (Kappa-type opioid receptor): listed by NicheNet v1; predicted
133. OPRL1 (Nociceptin receptor): listed by NicheNet v1; predicted
134. OPRM1 (Mu-type opioid receptor): listed by NicheNet v1; predicted
135. OXGR1 (2-oxoglutarate receptor 1): listed by NicheNet v1; predicted
136. OXTR (Oxytocin receptor): listed by NicheNet v1; predicted
137. P2RY1 (P2Y purinoceptor 1): listed by NicheNet v1; predicted
138. P2RY10 (Putative P2Y purinoceptor 10): listed by NicheNet v1; predicted
139. P2RY12 (P2Y purinoceptor 12): listed by NicheNet v1; predicted
140. P2RY13 (P2Y purinoceptor 13): listed by NicheNet v1; predicted
141. P2RY14 (P2Y purinoceptor 14): listed by NicheNet v1; predicted
142. P2RY2 (P2Y purinoceptor 2): listed by NicheNet v1; predicted
143. P2RY4 (P2Y purinoceptor 4): listed by NicheNet v1; predicted
144. P2RY6 (P2Y purinoceptor 6): listed by NicheNet v1; predicted
145. PROKR1 (Prokineticin receptor 1): listed by NicheNet v1; predicted
146. PROKR2 (Prokineticin receptor 2): listed by NicheNet v1; predicted
147. PTAFR (Platelet-activating factor receptor): listed by NicheNet v1; predicted
148. PTGDR2 (Prostaglandin D2 receptor 2): listed by NicheNet v1; predicted
149. PTGER1 (Prostaglandin E2 receptor EP1 subtype): listed by NicheNet v1; predicted
150. PTGER3 (Prostaglandin E2 receptor EP3 subtype): listed by NicheNet v1; predicted
151. PTGFR (Prostaglandin F2-alpha receptor): listed by NicheNet v1; predicted
152. QRFPR (Pyroglutamylated RF-amide peptide receptor): listed by NicheNet v1; predicted
153. RXFP3 (Relaxin-3 receptor 1): listed by NicheNet v1; predicted
154. RXFP4 (Relaxin-3 receptor 2): listed by NicheNet v1; predicted
155. S1PR1 (Sphingosine 1-phosphate receptor 1): listed by NicheNet v1; predicted
156. S1PR2 (Sphingosine 1-phosphate receptor 2): listed by NicheNet v1; predicted
157. S1PR3 (Sphingosine 1-phosphate receptor 3): listed by NicheNet v1; predicted
158. S1PR4 (Sphingosine 1-phosphate receptor 4): listed by NicheNet v1; predicted
159. S1PR5 (Sphingosine 1-phosphate receptor 5): listed by NicheNet v1; predicted
160. SSTR1 (Somatostatin receptor type 1): listed by NicheNet v1; predicted
161. SSTR2 (Somatostatin receptor type 2): listed by NicheNet v1; predicted
162. SSTR3 (Somatostatin receptor type 3): listed by NicheNet v1; predicted
163. SSTR4 (Somatostatin receptor type 4): listed by NicheNet v1; predicted
164. SSTR5 (Somatostatin receptor type 5): listed by NicheNet v1; predicted
165. SUCNR1 (Succinate receptor 1): listed by NicheNet v1; predicted
166. TACR1 (Substance-P receptor): listed by NicheNet v1; predicted
167. TACR2 (Substance-K receptor): listed by NicheNet v1; predicted
168. TACR3 (Neuromedin-K receptor): listed by NicheNet v1; predicted
169. TAS2R1 (Taste receptor type 2 member 1): listed by NicheNet v1; predicted
170. TAS2R10 (Taste receptor type 2 member 10): listed by NicheNet v1; predicted
171. TAS2R13 (Taste receptor type 2 member 13): listed by NicheNet v1; predicted
172. TAS2R14 (Taste receptor type 2 member 14): listed by NicheNet v1; predicted
173. TAS2R16 (Taste receptor type 2 member 16): listed by NicheNet v1; predicted
174. TAS2R3 (Taste receptor type 2 member 3): listed by NicheNet v1; predicted
175. TAS2R31 (Taste receptor type 2 member 31): listed by NicheNet v1; predicted
176. TAS2R38 (Taste receptor type 2 member 38): listed by NicheNet v1; predicted
177. TAS2R39 (Taste receptor type 2 member 39): listed by NicheNet v1; predicted
178. TAS2R4 (Taste receptor type 2 member 4): listed by NicheNet v1; predicted
179. TAS2R40 (Taste receptor type 2 member 40): listed by NicheNet v1; predicted
180. TAS2R41 (Taste receptor type 2 member 41): listed by NicheNet v1; predicted
181. TAS2R46 (Taste receptor type 2 member 46): listed by NicheNet v1; predicted
182. TAS2R60 (Taste receptor type 2 member 60): listed by NicheNet v1; predicted
183. TAS2R7 (Taste receptor type 2 member 7): listed by NicheNet v1; predicted
184. TBXA2R (Thromboxane A2 receptor): listed by NicheNet v1; predicted
185. TRHR (Thyrotropin-releasing hormone receptor): listed by NicheNet v1; predicted
186. UTS2R (Urotensin-2 receptor): listed by NicheNet v1; predicted
187. XCR1 (Chemokine XC receptor 1): listed by NicheNet v1; predicted

Ligand: PMCH
Protein name: Pro-MCH